Organism: Escherichia coli K-12 MG1655
General function: protein secretion by the type II secretion system
Specific function: Involved in a type II secretion system (T2SS, formerly general secretion pathway, GSP) for the export of proteins.

Pathways:
Operon: General Secretory pathway (PW000992)

Gene Ontology:
Function: integral component of membrane; plasma membrane; protein secretion by the type II secretion system; protein transporter activity; type II protein secretion system complex

Protein: Putative type II secretion system protein F (gspF, b3327, UniProt P41441)